TRM11 (SGD:S000005484)
Organism: Saccharomyces cerevisiae S288C
Type: Gene Ontology causal activity model

Annotated activities:
- TRM11 acts in tRNA methylation [mutant phenotype: PMID 15899842]
- TRM11 has tRNA (guanine(10)-N2)-methyltransferase activity [mutant phenotype: PMID 15899842]
Other statements:
- TRM11 (located in cytoplasm) [direct assay: PMID 15899842]
- TRM11 (part of tRNA (m2G10) methyltransferase complex) [physical interaction: PMID 15899842]
- tRNA (guanine(10)-N2)-methyltransferase activity